Text mining of the figure suggests these Homo sapiens genes: BAX, ATF2, HBP1, GATA2, CDC25B
Text mining of the figure suggests these Mus musculus genes: Bax, Hbp1, Cdc25b

Caption: Different substrates and targets of p38 and their related activities. p38 phosphorylates an immense number of proteins and can exert an indirect effect on an even wider network of molecules, highlighting the many functionalities of this pathway. Most of the target substrates are found in the nucleus, although other proteins have also been suggested to be activated by p38 in the cytoplasm. It has been shown that the p38 MAPK pathway can lead to rapid control of processes such as cell cycle progression, DNA damage repair, or mRNA processing. In addition, it phosphorylates many transcription factors involved in gene expression mechanisms, which can lead to cytokine expression and other inflammatory events. In addition, p38 can also activate by phosphorylation a number of protein kinases named as MAPKAPKs, including MK2 and MSK1/2 []. Figure created using Servier Medical Art by Servier, which is licensed under a Creative Commons Attribution 3.0 Unported License: https://smart.servier.com (accessed on 23 November 2021).
Paper: The p38 MAPK Components and Modulators as Biomarkers and Molecular Targets in Cancer. Laura García-Hernández, et al. Int J Mol Sci. 2022 Jan;23(1):370. PMC8745478, F2
Pathway figure: P38 MAPK Components and Modulators as Biomarkers and Molecular Targets in Cancer
